BSPRY
Organism: Homo sapiens
Identifier: Q5W0U4
Protein name: B box and SPRY domain-containing protein

Regulation collected from pathway and interaction resources:
1. Binding partners, no direction known: ZYX [HINT, HPRD; PMID 10978534, 11423549]

Intercellular roles and location: intracellular